Pathway figure: Effect of FS on toll-like receiver signaling pathway
Paper: Exploration of the Molecular Basis of Forsythia Fruit in the Prevention and Treatment of Cholestatic Liver Injury through Network Pharmacology and Molecular Docking. Ke Fu, et al. Nutrients. 2023 May;15(9). PMC10180667, F5
Automatic matches of the figure's words to Homo sapiens gene names (unchecked): TLR2, RAC1, TLR6, TOLLIP, MYD88, FADD, TIRAP, LBP, CD14, TAB2, TRAF6, CD40, IRF5, CD86, IRF3, IRAK4, IRF7, CTSK, TLR9, TLR3, TRAF3
